Curated chemical-gene interactions, Comparative Toxicogenomics Database
Organism: Rattus norvegicus

Interactions in context:
- the compound analog inhibits the reaction [Diethylnitrosamine results in increased expression of AFP protein] (PMID 24954034)
- the compound analog inhibits the reaction [Diethylnitrosamine results in decreased activity of CASP3 protein] (PMID 24954034)
- the compound analog inhibits the reaction [Diethylnitrosamine results in increased expression of GPT protein] (PMID 24954034)
- the compound analog inhibits the reaction [Diethylnitrosamine results in increased expression of GSTP1 mRNA] (PMID 24954034)
- the compound analog inhibits the reaction [Diethylnitrosamine results in increased expression of GSTP1 protein] (PMID 24954034)
- the compound analog inhibits the reaction [Diethylnitrosamine results in increased expression of PCNA mRNA] (PMID 24954034)
- the compound analog inhibits the reaction [Diethylnitrosamine results in increased expression of PCNA protein] (PMID 24954034)

Effects on cell and tissue processes:
- [the compound analog co-treated with Diethylnitrosamine] results in increased apoptotic process, in Liver (PMID 24954034)

Compound: formylchromone (MeSH C502480)
